Organism: Pseudomonas aeruginosa PAO1
Location: Cytoplasmic
Specific function: N-acetyltransferase activity

Protein: conserved hypothetical protein (PA3945)